# 1,1-Dimethylethyl benzoate
KEGG compound C14709
Also called: tert-Butyl benzoate

Properties:
Formula: C11H14O2
Exact mass: 178.0994
Mol weight: 178.2277

Cross-references:
CAS: 774-65-2
PubChem: 17395708
ChEBI: 34034
NIKKAJI: J47.832F
